FAM74A3 (Homo sapiens): relations recorded in Comparative Toxicogenomics Database

FAM74A3 is affected by benzo[a]pyrene [PMID 27901495]; cadmium atom [PMID 24376830].